MIR7111 (Homo sapiens): relations recorded in Comparative Toxicogenomics Database

MIR7111 is affected by S-(1,2-dichlorovinyl)-L-cysteine [PMID 35811015]; lipopolysaccharide [PMID 35811015].